Organism: Mus musculus
Source: TRRUST v2
Content: regulatory links found by sentence-based text mining and checked by hand

Activated targets (10):
- Dct (dopachrome tautomerase): PMID 16857183
- Dmrt2 (doublesex and mab-3 related transcription factor 2): PMID 20368965
- Itm2a (integral membrane protein 2A): PMID 23650549
- Lbx2 (ladybird homeobox 2): PMID 17492753
- Mitf (melanogenesis associated transcription factor): PMID 10942418, 15729346
- Myf5 (myogenic factor 5): PMID 16951257, 19022756, 24036067, 17301086
- Myod1 (myogenic differentiation 1): PMID 18854138, 10529415, 17275805
- Pou3f2 (POU domain, class 3, transcription factor 2): PMID 22988297
- Tgfb2 (transforming growth factor, beta 2): PMID 16787918
- Tyrp1 (tyrosinase-related protein 1): PMID 10480898

Repressed targets (2):
- Mbp (myelin basic protein): PMID 7546735
- Msx2 (msh homeobox 2): PMID 18849531

Targets, direction not stated (8):
- Wnt1 (WNT family member 1): PMID 18086577
- Hes1 (hes family bHLH transcription factor 1): PMID 18308300
- Lef1 (lymphoid enhancer binding factor 1): PMID 20006729
- Neurog2 (neurogenin 2): PMID 18308300
- St8sia2 (ST8 alpha-N-acetyl-neuraminide alpha-2,8-sialyltransferase 2): PMID 11590174
- Spry1 (sprouty RTK signaling antagonist 1): PMID 18593883
- Met (met proto-oncogene, receptor tyrosine kinase): PMID 8633043, 9464541
- Fgfr4 (fibroblast growth factor receptor 4): PMID 18593883

Transcription factor: Pax3 (paired box 3)
